RHEA:10364: decylhomocitrate synthase

Enzyme classification: EC 2.3.3.4, decylhomocitrate synthase
Equation: dodecanoyl-CoA + 2-oxoglutarate + H2O = (3S,4S)-3-hydroxytetradecane-1,3,4-tricarboxylate + CoA + H(+)
Left side:
- dodecanoyl-CoA [lauroyl-CoA(4−)]: CHEBI:57375; formula C33H54N7O17P3S, charge -4; SMILES CCCCCCCCCCCC(=O)SCCNC(=O)CCNC(=O)[C@H](O)C(C)(C)COP(=O)([O-])OP(=O)([O-])OC[C@H]1O[C@@H](n2cnc3c(N)ncnc32)[C@H](O)[C@@H]1OP(=O)([O-])[O-]
- 2-oxoglutarate [2-oxoglutarate(2−)]: CHEBI:16810; formula C5H4O5, charge -2; SMILES O=C([O-])CCC(=O)C(=O)[O-]
- H2O [water]: CHEBI:15377; formula H2O, charge 0; SMILES O
Right side:
- (3S,4S)-3-hydroxytetradecane-1,3,4-tricarboxylate: CHEBI:57435; formula C17H27O7, charge -3; SMILES CCCCCCCCCC[C@H](C(=O)[O-])[C@@](O)(CCC(=O)[O-])C(=O)[O-]
- CoA [coenzyme A(4−)]: CHEBI:57287; formula C21H32N7O16P3S, charge -4; SMILES CC(C)(COP(=O)([O-])OP(=O)([O-])OC[C@H]1O[C@@H](n2cnc3c(N)ncnc32)[C@H](O)[C@@H]1OP(=O)([O-])[O-])[C@@H](O)C(=O)NCCC(=O)NCCS
- H(+) [hydron]: CHEBI:15378; formula H, charge 1; SMILES [H+]
Reaction SMILES (left to right): CCCCCCCCCCCC(=O)SCCNC(=O)CCNC(=O)[C@H](O)C(C)(C)COP(=O)([O-])OP(=O)([O-])OC[C@H]1O[C@@H](N2C=NC3=C2N=CN=C3N)[C@H](O)[C@@H]1OP(=O)([O-])[O-].O=C([O-])CCC(=O)C(=O)[O-].[H]O[H]>>CCCCCCCCCC[C@H](C(=O)[O-])[C@@](O)(CCC(=O)[O-])C(=O)[O-].CC(C)(COP(=O)([O-])OP(=O)([O-])OC[C@H]1O[C@@H](N2C=NC3=C2N=CN=C3N)[C@H](O)[C@@H]1OP(=O)([O-])[O-])[C@@H](O)C(=O)NCCC(=O)NCCS.[H+]
Status: approved, chemically balanced.
Gene Ontology function: GO:0050458 decylhomocitrate synthase activity
Cross-references: MetaCyc DECYLHOMOCITRATE-SYNTHASE-RXN; KEGG R03859

Literature: PMID:4774124
